Protein import, sorting and homeostasis
Mus musculus, MitoCarta3.0 (Rath et al. 2021, PMID:33174596)

Parent terms: is a MitoCarta3.0 mitochondrial proteome
Child terms with annotated genes: Protein import and sorting (49); Protein homeostasis (53)

Protein import and sorting (49):
Agk Aifm1 Chchd4 Dnajc11 Dnajc15 Dnajc19 Gfer Grpel1 Grpel2 Immp1l Immp2l Mipep Mtx1 Mtx2 Nrdc Oxa1l Pam16 Pmpca Pmpcb Romo1 Samm50 Timm10 Timm10b Timm13 Timm17a
Timm17b Timm21 Timm22 Timm23 Timm29 Timm44 Timm50 Timm8a1 Timm8a2 Timm8b Timm9 Tomm20 Tomm20l Tomm22 Tomm34 Tomm40 Tomm40l Tomm5 Tomm6 Tomm7 Tomm70a Uqcrc1 Uqcrc2 Xpnpep3

Protein homeostasis (53):
Timm10b Casp8 Immp1l Mul1 Casp3 Lap3 Clpb Timm8b Clpp Parl Pmpca Pmpcb Afg3l1 Timm10 Oma1 Nrdc Pdf Usp30 Atad1 Lactb Maip1 Timm9 Htra2 Casp9 Dnlz
Ide Pitrm1 Hspe1 Park7 Metap1d Lonp1 Fkbp10 Afg1l Dnaja3 Timm8a2 Xpnpep3 Timm8a1 Dnajc4 Trap1 Stoml2 Phb1 Phb2 Mipep Immp2l Prss35 Yme1l1 Clpx Afg3l2 Nln Timm13
Hspd1 Atp23 Spg7
